An enzyme class
Reactions measured:
- ATP + Protein histidine <-> ADP + Protein N-phosphohistidine
- TcrX + TcrY <-> Enzyme-ligand complex
- ATP + PhoQ cytoplasmic domain <-> ADP + phosphorylated PhoQ cytoplasmic domain

EC 2.7.13.3, histidine kinase (SABIO-RK enzyme)
Other names: ATP:protein-L-histidine N-phosphotransferase; EnvZ; histidine kinase (ambiguous); histidine protein kinase (ambiguous); protein histidine kinase (ambiguous); protein kinase (histidine) (ambiguous); HK1; HP165; Sln1p